Organism: Brucella suis (strain ATCC 23445 / NCTC 10510)

Sub-pathway: AMP from ADP
Step 1 of 1: Adenylate kinase, gene adk (BSUIS_A1261), UniProt B0CH11, EC 2.7.4.3
  AMP + ATP = 2 ADP [RHEA:12973]
  Location: Cytoplasm
  Function: Catalyzes the reversible transfer of the terminal phosphate group between ATP and AMP. Plays an important role in cellular energy homeostasis and in adenine nucleotide metabolism.
  Evidence for the pathway: by sequence model

Sub-pathway: AMP from adenine
Step 1 of 1: Adenine phosphoribosyltransferase, gene apt (BSUIS_A1599), UniProt B0CHX9, EC 2.4.2.7
  AMP + diphosphate = 5-phospho-alpha-D-ribose 1-diphosphate + adenine [RHEA:16609]
  Location: Cytoplasm
  Function: Catalyzes a salvage reaction resulting in the formation of AMP, that is energically less costly than de novo synthesis.
  Evidence for the pathway: by sequence model

Pathway: AMP biosynthesis via salvage pathway (purine metabolism) in Brucella suis (strain ATCC 23445 / NCTC 10510).
